Thyroxine
Cyprinus carpio, Comparative Toxicogenomics Database, MeSH D013974

Interactions in context:
- [Triiodothyronine co-treated with Thyroxine] results in increased expression of COX1 mRNA (PMID 16835292)
- [Triiodothyronine co-treated with Thyroxine] results in increased expression of CPA5 mRNA (PMID 16835292)
- [Triiodothyronine co-treated with Thyroxine] results in increased expression of EEF1A1L1 mRNA (PMID 16835292)
- [Triiodothyronine co-treated with Thyroxine] results in increased expression of ELA2 mRNA (PMID 16835292)
